Automatic matches of the figure's words to Homo sapiens gene names (unchecked): JAK2, MMP1, STAT3
Automatic matches of the figure's words to Mus musculus gene names (unchecked): Jak2, Mmp8, Stat3

Caption: Schematic of the pathway of Ac2-26 effect: (A) the mechanism of the anti-inflammatory responses of Ac2-26 in HaCaT cells. This pathway represents the phosphorylation of IκB-α, p65, STAT3, and JAK2 induced by TNF-α/IFN-γ, and was inhibited upon Ac2-26 treatment in HaCaT cells. (B) Anti-wrinkle effect upon the inhibition of Ac2-26 in Detroit cells. This pathway represents the inhibition of the protein levels - MMP-1 and MMP-8 leading to collagen degradation, and increases the protein level of COL1A1 leading to collagen synthesis. (Tumor necrosis factor-α; TNF-α, interferon-γ; IFN-γ, mitogen-activated protein kinase; MAPK, nuclear factor- κB; NF-κB, matrix metalloproteinase-1; MMP-1, matrix metalloproteinase-8; MMP-8, collagen alpha-1; COL1A1).
Paper: Cellular Function of Annexin A1 Protein Mimetic Peptide Ac2-26 in Human Skin Keratinocytes HaCaT and Fibroblast Detroit 551 Cells. Seong Min Kim, et al. Nutrients. 2020 Nov;12(11):3261. PMC7693871, F7
Pathway figure: The pathway of Ac2-26 effect: (A) the mechanism of the anti-inflammatory responses of Ac2-26 in HaCaT cells
